Regulated entity: EGFR (part 1 of 2)
Type: protein
Organism: Homo sapiens
Identifier: P00533
Protein name: Epidermal growth factor receptor

Curated causal relations that act on it:
1. ADAM17 (Disintegrin and metalloproteinase domain-containing protein 17) up-regulates EGFR (indirect).
  Evidence (PMID 20626350; Homo sapiens): Such phosphorylation is required for tace mediated ectodomain shedding of tgfalfa family ligands, which results in the activation of egfr and cell proliferation.
2. PTGER2 (Prostaglandin E2 receptor EP2 subtype) up-regulates EGFR (indirect).
  Evidence (PMID 17251915; Homo sapiens, colonic cancer cell): Ep2 can also promote the transactivation of epidermal growth factor receptor (egfr) expressed in colon cancer cells through src, which activates the proteolytic release of the egfr ligands amphiregulin (ar) and transforming growth factor-alfa (tgfalfa).
3. AREG (Amphiregulin) up-regulates EGFR by binding.
  Evidence (PMID 10085134; Homo sapiens; Amphiregulin is an autocrine growth factor): The epidermal growth factor receptor (EGFR) mediates the actions of a family of bioactive peptides that include epidermal growth factor (EGF) and amphiregulin (AR)
  Evidence (PMID 20513444; Homo sapiens, skin; Amphiregulin is an autocrine growth factor): Remarkably, three members of the epidermal growth factor (egf) family (ereg, areg, and epgn) showed increased expression that was associated with elevated epidermal activation of the egf receptor (egfr) and stat3, a downstream effector of egfr signaling.
4. AREG (Amphiregulin) up-regulates the activity of EGFR by binding.
  Evidence (PMID 10209155; Homo sapiens; Amphiregulin is an autocrine growth factor): ErbB ligands include: EGF, transforming growth factor (TGF)_, and amphiregulin which only bind ErbB1
5. BTC (Probetacellulin) up-regulates EGFR by binding.
  Evidence (PMID 10209155; Homo sapiens): Betacellulin is synthesized primarily as a transmembrane precursor, which is then processed to mature molecule by proteolytic events;ten growth factors and their erbb specificities are depicted: egf, amphiregulin((ar), and tgfalfa bind erbb-1, betacellulin, heparin binding egf-like growth factor, and epiregulin bing both erbb-1 and erbb-4.
  Evidence (PMID 23382875; Homo sapiens): Betacellulin is synthesized primarily as a transmembrane precursor, which is then processed to mature molecule by proteolytic events;ten growth factors and their erbb specificities are depicted: egf, amphiregulin((ar), and tgfalfa bind erbb-1, betacellulin, heparin binding egf-like growth factor, and epiregulin bing both erbb-1 and erbb-4.
  Evidence (PMID 9528863; Homo sapiens, breast cancer cell): Betacellulin is synthesized primarily as a transmembrane precursor, which is then processed to mature molecule by proteolytic events;ten growth factors and their erbb specificities are depicted: egf, amphiregulin((ar), and tgfalfa bind erbb-1, betacellulin, heparin binding egf-like growth factor, and epiregulin bing both erbb-1 and erbb-4.
  Evidence (PMID 14967450; Homo sapiens): Betacellulin is synthesized primarily as a transmembrane precursor, which is then processed to mature molecule by proteolytic events;ten growth factors and their erbb specificities are depicted: egf, amphiregulin((ar), and tgfalfa bind erbb-1, betacellulin, heparin binding egf-like growth factor, and epiregulin bing both erbb-1 and erbb-4.
6. CHKA (Choline kinase alpha) up-regulates the activity of EGFR by binding.
  Evidence (PMID 21822308; Homo sapiens, MCF-7 cell): We find that CHKA forms a complex with EGFR in a c-Src-dependent manner. Endogenous CHKA and EGFR co-immunoprecipitated from a variety of breast cancer cell lines and immortalized mammary epithelial cells. CHKA interacted with the EGFR kinase domain upon c-Src co-overexpression and was phosphorylated in a c-Src-dependent manner on Y197 and Y333. CHKA is required for maximum EGF-dependent cell growth in mammary epithelium-derived cell lines
7. EGF (Pro-epidermal growth factor) up-regulates the activity of EGFR by binding.
  Evidence (PMID 12297050; Homo sapiens): Epidermal growth factor (egf) regulates cell proliferation and differentiation by binding to the egf receptor (egfr) extracellular region, comprising domains i-iv, with the resultant dimerization of the receptor tyrosine kinase.
8. EGF (Pro-epidermal growth factor) up-regulates EGFR by binding.
  Evidence (PMID 12648462; Homo sapiens): The mammalian ligands that bind the egf receptor (egfr [her1, erb-b1]) include egf, transforming growth factor- (tgf), heparin-binding egf-like growth factor (hb-egf), amphiregulin (ar), betacellulin (btc), epiregulin (epr), and epigen
9. EPGN (Epigen) up-regulates EGFR by binding.
  Evidence (PMID 20513444; Homo sapiens, skin; EPGN may stimulate the phosphorylation of EGFR and mitogen-activated protein kinases): Remarkably, three members of the epidermal growth factor (egf) family (ereg, areg, and epgn) showed increased expression that was associated with elevated epidermal activation of the egf receptor (egfr) and stat3, a downstream effector of egfr signaling.
10. ERBB2 (Receptor tyrosine-protein kinase erbB-2) up-regulates EGFR by binding.
  Evidence (PMID 8816440; Homo sapiens): Although erbb-2 binds neither ligand, even in a heterodimeric receptor complex, it is the preferred heterodimer partner of the three other members, and it favors interaction with erbb-3.
11. EREG (Proepiregulin) up-regulates EGFR by binding.
  Evidence (PMID 9419975; Homo sapiens, breast cancer cell; Epiregulin may be a mediator of localized cell proliferation): Chemical cross-linking experiments showed that [125i]epiregulin directly bound to each of egfr and erbb-4 but not to erbb-2 and erbb-3. remarkably, three members of the epidermal growth factor (egf) family (ereg, areg, and epgn) showed increased expression that was associated with elevated epidermal activation of the egf receptor (egfr) and stat3, a downstream effector of egfr signaling.
  Evidence (PMID 20513444; Homo sapiens, skin; Epiregulin may be a mediator of localized cell proliferation): Remarkably, three members of the epidermal growth factor (egf) family (ereg, areg, and epgn) showed increased expression that was associated with elevated epidermal activation of the egf receptor (egfr) and stat3, a downstream effector of egfr signaling.
12. GPER1 (G protein-coupled estrogen receptor 1) up-regulates EGFR by binding.
  Evidence (PMID 11897506; Homo sapiens, breast cancer cell): Gpcr-mediated transactivation of egfrs by estrogen provides a previously unappreciated mechanism of cross-talk between estrogen and serum growth factors, and explains prior data reporting the egf-like effects of estrogen
13. HBEGF (Proheparin-binding EGF-like growth factor) up-regulates EGFR by binding.
  Evidence (PMID 14967450; Homo sapiens; Heparin-binding EGF-like growth factor??is synthesized as a membrane-anchored mitogenic and chemotactic glycoprotein.): Ten growth factors and their erbb specificities are depicted: egf, amphiregulin((ar), and tgfalfa bind erbb-1, betacellulin, heparin binding egf-like growth factor, and epiregulin bing both erbb-1 and erbb-4
14. RIN1 (Ras and Rab interactor 1) up-regulates EGFR by binding.
  Evidence (PMID 12783862; Homo sapiens): The interaction between egfr and rin1 delineates a novel signal transduction pathway between egfr and its effectors, rin1, rab5a, and ras, which together coordinate and regulate both signaling and membrane trafficking.
15. SDC4 (Syndecan-4) up-regulates the activity of EGFR by binding.
  Evidence (PMID 26350464; Homo sapiens): We find that sites in the extracellular domains of Sdc1 and Sdc4 are responsible for capturing HER2 and EGFR, respectively, along with the α3β1 integrin. This ternary receptor complex docks with the α6β4 integrin via its cytoplasmic link with the syndecan, leading to β4 phosphorylation and downstream signaling
16. TGFA (Protransforming growth factor alpha) up-regulates the activity of EGFR by binding.
  Evidence (PMID 16585207; Homo sapiens, pancreatic cancer cell; Transforming growth factor alpha expression drives constitutive epidermal growth factor receptor pathway activation and sensitivity to gefitinib (Iressa) in human pancreatic cancer cell lines): Our data indicate that a subset of cell lines is dependent on TGF-_-mediated activation of the EGFR for cell proliferation and strongly suggest that pancreatic tumors expressing high levels of TGF-_ and phosphorylated (activated) EGFR are EGFR-dependent in vitro and in vivo.
17. TRIP13 (Pachytene checkpoint protein 2 homolog) stabilizes EGFR by binding.
  Evidence (PMID 32860853; Homo sapiens, HEK-293 cell): Mechanistically, TRIP13 enhanced EGFR protein abundance in part by preventing Cbl-mediated ubiquitination and proteasomal degradation.
18. VAV2 (Guanine nucleotide exchange factor VAV2) up-regulates EGFR by binding.
  Evidence (PMID 10618391; Homo sapiens): Oligomerization of receptor protein tyrosine kinases such as the epidermal growth factor receptor (egfr) by their cognate ligands leads to activation of the receptor.We Demonstrate that vav-2 is phosphorylated on tyrosine residues in response to egf and associates with the egfr in vivo.
19. PTPRG (Receptor-type tyrosine-protein phosphatase gamma) up-regulates the activity of EGFR by dephosphorylation at Tyr1172 (ISLDNPDyQQDFFPK).
  Evidence (PMID 25624455; in vitro): PTPRG activation by the P1-WD peptide affected the tyrosine phosphorylation of several signaling molecules. Data analysis identified 31 molecules whose phosphorylation was modified in a statistically significant manner (Table I). inhibition of ABL1, BMX, BTK, DAB1, ITGB1, JAK2, KDR, KIT, LIMK1, MET, PDGFRB, SHC1, and VCL correlates with tyrosine dephosphorylation. In contrast, SRC inhibition correlates with hyperphosphorylation of the inhibitory Tyr530 residue and with dephosphorylation of the activatory Tyr419. Moreover, CDK2 and CTTN inhibition correlates with a hyperphosphorylation of the inhibitory Tyr15 and Tyr470, respectively. In contrast, a subgroup of 13 proteins, including BLNK, DOK2, ERBB2, GRIN2B, INSR, PDGFRA, PRKCD, PXN, STAT1, STAT2, STAT3, STAT5A, and ZAP70, appears to be activated by PTPRG activity.
20. PTPRJ (Receptor-type tyrosine-protein phosphatase eta) stabilizes EGFR by dephosphorylation at Tyr1197 (STAENAEyLRVAPQS), Tyr1069 (EDSFLQRySSDPTGA), Tyr1092 (TFLPVPEyINQSVPK).
  Evidence (PMID 19836242; Homo sapiens, HeLa cell): We report the identification of PTPRK and PTPRJ (density-enhanced phosphatase-1 [DEP-1]) as EGFR-targeting phosphatases. DEP-1 is a tumor suppressor that dephosphorylates and thereby stabilizes EGFR by hampering its ability to associate with the CBL-GRB2 ubiquitin ligase complex By employing commercially available antibodies, which are supposed to recognize specific tyrosine phosphorylation sites of EGFR, we found that depletion of endogenous DEP-1 nonselectively increased receptor phosphorylation, affecting all three sites we analyzed (tyrosines 1045, 1068, and 1173
21. USP8 (Ubiquitin carboxyl-terminal hydrolase 8) stabilizes EGFR by deubiquitination.
  Evidence (PMID 16120644; Homo sapiens, HeLa cell): Here, we describe the role of a deubiquitinating enzyme UBPY/USP8 in the down-regulation of epidermal growth factor (EGF) receptor (EGFR). Overexpression of UBPY reduced the ubiquitination level of EGFR and delayed its degradation in EGF-stimulated cells.
  Evidence (PMID 20736164; Homo sapiens, HeLa cell): USP8 is known to deubiquitinate EGFR in response to ligand stimulation. USP8 depletion accelerates receptor turnover, whereas loss of hepatocyte growth factor-regulated substrate (Hrs) rescues this phenotype, indicating that USP8 protects EGFR from degradation via an Hrs-dependent pathway. [..]As EGFR stabilization against lysosomal turnover requires deubiquitination by USP8.
22. ABL1 (Tyrosine-protein kinase ABL1) up-regulates EGFR by phosphorylation at Tyr1172 (ISLDNPDyQQDFFPK), Tyr1197 (STAENAEyLRVAPQS).
  Evidence (PMID 16943190; Homo sapiens): We show that activated abl phosphorylates the egfr primarily on tyrosine 1173.
  Evidence (PMID 16943190; Homo sapiens): we show that activated Abl phosphorylates the EGFR primarily on tyrosine 1173Furthermore, we show that activated Abl allows the ligand-activated EGFR to escape Cbl-dependent down-regulation by inhibiting the accumulation of Cbl at the plasma membrane in response to epidermal growth factor stimulation and disrupting the formation of the EGFR.Cbl complex without affecting Cbl protein stability. These findings reveal a novel role for Abl in promoting increased cell-surface expression of the EGFR and suggest that Abl/EGFR signaling may cooperate in human
23. AURKA (Aurora kinase A) up-regulates the activity of EGFR by phosphorylation at Thr678 (RHIVRKRtLRRLLQE), Ser1070 (DSFLQRYsSDPTGAL).
  Evidence (PMID 23520446; Homo sapiens): Because AURKA associated with EGFR, we next investigated whether AURKA phosphorylates EGFR at Thr654 and Ser1046. Protein phosphorylation profiling using an in situ proximity ligation assay: phosphorylation of AURKA-elicited EGFR-Thr654 and EGFR-Ser1046 in lung cancer cells.
24. AXL (Tyrosine-protein kinase receptor UFO) up-regulates the activity of EGFR by phosphorylation at Tyr1197 (STAENAEyLRVAPQS).
  Evidence (PMID 25873175; Homo sapiens): AXL trans-actives EGFR in a ligand independent manner and induces phosphorylation of EGFR on tyrosine 1173. In our models AXL seems to induce a re-wiring of the EGFR signaling towards the PLCgamma-PKC axis by receptor phosphorylation at tyrosine 1173.
25. EGFR (Epidermal growth factor receptor) up-regulates the activity of EGFR by phosphorylation at Tyr1092 (TFLPVPEyINQSVPK), Tyr1069 (EDSFLQRySSDPTGA), Tyr1016 (DVVDADEyLIPQQGF), Tyr1110 (GSVQNPVyHNQPLNP), Tyr1172 (ISLDNPDyQQDFFPK), Tyr1197 (STAENAEyLRVAPQS), Tyr869 (LGAEEKEyHAEGGKV).
  Evidence (PMID 16122376; Mus musculus, 32D cell; Dimerization mediated by a beta hairpin, which protudes from the S1 domains of each ligand bound monomer): EGFR possesses three major and two minor tyrosine autophosphorylation sites located at Y1068, Y1148, Y1173, and at Y992 and Y1086 respectively. In addition, EGFR Y1114 is preceded by glutamic acid (Figure 1), which should be preferred by the EGFR kinase as indicated in previous work
  Evidence (PMID 10653583; Homo sapiens, HeLa cell; Dimerization mediated by a beta hairpin, which protudes from the S1 domains of each ligand bound monomer): After binding of epidermal growth factor (EGF), the EGF receptor (EGFR) becomes autophosphorylated via tyrosine.
  Evidence (PMID 10635327; Homo sapiens): Initially, an autophosphorylation reaction creates docking sites for several signaling proteins, including a Cbl binding site at tyrosine 1045 of EGFR.
26. ERBB2 (Receptor tyrosine-protein kinase erbB-2) up-regulates the activity of EGFR by phosphorylation at Tyr1197 (STAENAEyLRVAPQS).
  Evidence (PMID 23027125; Homo sapiens): HER2 stabilizes EGFR and itself by altering autophosphorylation patterns in a manner that overcomes regulatory mechanisms and promotes proliferative and transformation signaling. While blocking autophosphorylation on the c-Cbl and the Grb2 binding sites, HER2 promotes EGFR phosphorylation on Y1173 and its own phosphorylation on Y1248 and Y1221/1222 ( xref ).
27. JAK2 (Tyrosine-protein kinase JAK2) up-regulates the activity of EGFR by phosphorylation at Tyr1069 (EDSFLQRySSDPTGA).
  Evidence (PMID 9363897; Chlorocebus aethiops): Tyrosine at residue 1,068 of the EGFR is proposed to be one of the principal phosphorylation sites and Grb2-binding sites stimulated by growth hormone via Jak2. Our results indicate that the role of EGFR in signalling by growth hormone is to be phosphorylated by Jak2, thereby providing docking sites for Grb2 and activating MAP kinases and gene expression, independently of the intrinsic tyrosine kinase activity of EGFR.
28. LYN (Tyrosine-protein kinase Lyn) up-regulates the activity of EGFR by phosphorylation at Tyr1125 (APSRDPHyQDPHSTA).
  Evidence (PMID 22430206; Homo sapiens): Taken together, our findings demonstrate that Yes and Lyn phosphorylate EGFR at Y1101 which influences EGFR nuclear translocation in this model of cetuximab resistance.
29. SRC (Proto-oncogene tyrosine-protein kinase Src) up-regulates the activity of EGFR by phosphorylation at Tyr1110 (GSVQNPVyHNQPLNP), Tyr1016 (DVVDADEyLIPQQGF), Tyr869 (LGAEEKEyHAEGGKV), Tyr1172 (ISLDNPDyQQDFFPK).
  Evidence (PMID 8845374; Homo sapiens): The c-terminal autophosphorylation domain of egfr was extensively phosphorylated by c-src./These studies revealed that y1086 was phosphorylated to a significantly higher extent by c-src than by egfr. Additionally, y1101 was identified as a unique c-src phosphorylation site.
  Evidence (PMID 8845374; Homo sapiens): The c-terminal autophosphorylation domain of egfr was extensively phosphorylated by c-src./These studies revealed that y1086 was phosphorylated to a significantly higher extent by c-src than by egfr. Additionally, y1101 was identified as a unique c-src phosphorylation site
  Evidence (PMID 11983694; Homo sapiens, fibroblast): In summary, this study describes a novel mechanism for metal-induced egfr transactivation, which is likely to be mediated by src through the phosphorylation site of tyr-845 on egfr. emanating from a variety of growth factor receptors, including egfry845 (e-e-k-e-y845-h-a-e)
  Evidence (PMID 8845374; Homo sapiens): Revealed that peptides derived from egfr residues y992, y1086, y1101, and y1148 bound directly to the sh2 domain of c-src (figure 8c). These experiments demonstrate that a specific subset of egfr receptor c-src phosphorylation sites are also ligands for the sh2 domain of c-src.Cellular src functions as a co-transducer of transmembrane signals emanating from a variety of growth factor receptors, including egfr
30. SRC (Proto-oncogene tyrosine-protein kinase Src) up-regulates EGFR by phosphorylation at Tyr1125 (APSRDPHyQDPHSTA).
  Evidence (PMID 8845374; Homo sapiens): The c-terminal autophosphorylation domain of egfr was extensively phosphorylated by c-src./These studies revealed that y1086 was phosphorylated to a significantly higher extent by c-src than by egfr. Additionally, y1101 was identified as a unique c-src phosphorylation site
31. PELI1 (E3 ubiquitin-protein ligase pellino homolog 1) stabilizes EGFR by polyubiquitination.
  Evidence (PMID 36841821; Homo sapiens, MDA-MB-231 cell): EGFR is positively correlated with PELI1 expression in breast cancers, and its activation led to the phosphorylation of PELI1 at Tyr154 and Thr264, which subsequently activated its E3 ubiquitin ligase. Simultaneously, PELI1 physically interacted with and enhanced the stability of EGFR via the K63-linked polyubiquitination in reverse.
32. COMMD5 (COMM domain-containing protein 5) up-regulates the quantity of EGFR by relocalization (indirect).
  Evidence (PMID 30021164; Homo sapiens): Here, we demonstrate that COMMD5 is crucial for the stability of the cytoskeleton. Its silencing leads to a major re-organization of actin and microtubule networks. The N terminus of COMMD5 binds to the endosomal Rab5, and its C terminus, including the COMMD domain, binds to the cytoskeletal scaffolding. COMMD5 participates in long-range endosome transport, including epidermal growth factor receptor (EGFR) recycling, and provides the strength to deform and assist the scission of vesicles into sorting endosomes. This study establishes the molecular mechanism by which COMMD5 acts as an adaptor protein to coordinate endosomal trafficking and reveals its important role for EGFR transport and activity.
33. PTGER3 (Prostaglandin E2 receptor EP3 subtype) up-regulates the quantity of EGFR by relocalization.
  Evidence (PMID 28415726; Homo sapiens, A-549 cell): These results demonstrate that PGE2 -mediated EGFR nuclear translocation requires the EP3 receptor.
34. KTN1 (Kinectin) increases the expression of EGFR by transcriptional regulation (indirect).
  Evidence (PMID 30683916; Homo sapiens): Collectively, our findings revealed a novel mechanism wherein MALAT1 interacts with c-MYC to transactivate KTN1 for enhancing EGFR protein expression, which finally contributes to the development of cSCC.
35. METTL3 (N(6)-adenosine-methyltransferase catalytic subunit METTL3) increases the expression of EGFR by transcriptional regulation.
  Evidence (PMID 27117702; Homo sapiens, HEK-293 cell, HeLa cell): Here we find that METTL3 promotes translation of certain mRNAs including epidermal growth factor receptor (EGFR) and the Hippo pathway effector TAZ in human cancer cells.
36. SOX2 (Transcription factor SOX-2) increases the expression of EGFR by transcriptional regulation (indirect).
  Evidence (PMID 19882665; Homo sapiens): We show that egfr-mediated signaling promotes sox2 expression, which in turn binds to the egfr promoter and directly upregulates egfr expression.
37. TP53 (Cellular tumor antigen p53) increases the expression of EGFR by transcriptional regulation (indirect).
  Evidence (PMID 10029407; Homo sapiens): p53 transcriptionally activates expression of the genes encoding epidermal growth factor receptor, matrix metalloproteinase (MMP)-2, cathepsin D, and thrombospondin-1 but represses expression of the genes encoding basic fibroblast growth factor and multidrug resistance-1.
38. SNX9 (Sorting nexin-9) down-regulates EGFR (indirect).
  Evidence (PMID 11799118; Homo sapiens): We have previously shown that sh3px1, phosphorylated by ack2 (activated cdc42-associated tyrosine kinase 2), regulates the degradation of egf (epidermal growth factor) receptor.The cdc42 target ack2 interacts with sorting nexin 9 (sh3px1) to regulate epidermal growth factor receptor degradation.
  Evidence (PMID 16316319; Homo sapiens): We have previously shown that sh3px1, phosphorylated by ack2 (activated cdc42-associated tyrosine kinase 2), regulates the degradation of egf (epidermal growth factor) receptor.The cdc42 target ack2 interacts with sorting nexin 9 (sh3px1) to regulate epidermal growth factor receptor degradation.
39. EPS15 (Epidermal growth factor receptor substrate 15) down-regulates the activity of EGFR by binding.
  Evidence (PMID 15383614; Cricetulus griseus, CHO-7 cell): We suggest that the ubiquitinated EGFR or another c-Cbl substrate that is ubiquitinated upon EGFR activation recruits Eps15 to the plasma membrane via its UIM. This event would facilitate EGFR internalization via a clathrin-dependent route in which Eps15 plays a role
40. ERRFI1 (ERBB receptor feedback inhibitor 1) destabilizes EGFR by binding.
  Evidence (PMID 20421427; Mus musculus, NR-6 cell): We report here an additional mechanism of EGFR suppression mediated by RALT, demonstrating that RALT-bound EGF receptors undergo endocytosis and eventual degradation into lysosomes
41. ERRFI1 (ERBB receptor feedback inhibitor 1) down-regulates the activity of EGFR by binding.
  Evidence (PMID 18046415; in vitro): The cytoplasmic protein MIG6 (mitogen-induced gene 6; also known as ERRFI1) interacts with and inhibits the kinase domains of EGFR and ERBB2
42. ERRFI1 (ERBB receptor feedback inhibitor 1) down-regulates EGFR by binding.
  Evidence (PMID 11003669; Rattus norvegicus): These data indicate that the gene 33 protein is a feedback inhibitor of ErbB-2 mitogenic function and a suppressor of ErbB-2 oncogenic activity. We propose that the gene 33 protein be renamed with the acronym RALT (receptor-associated late transducer)
43. LRIG1 (Leucine-rich repeats and immunoglobulin-like domains protein 1) down-regulates EGFR by binding.
  Evidence (PMID 15282549; Homo sapiens, skin): Upregulation of lrig1 is followed by enhanced ubiquitylation and degradation of egfr. The underlying mechanism involves recruitment of c-cbl, an e3 ubiquitin ligase that simultaneously ubiquitylates egfr and lrig1 and sorts them for degradation
44. SOCS5 (Suppressor of cytokine signaling 5) down-regulates the quantity of EGFR by binding.
  Evidence (PMID 15590694; Homo sapiens, HEK-293 cell): SOCS5 Can Physically Associate with the EGFR. The complex recruited by SOCS proteins is composed of ElonginBC, Cullin, and Roc1 (15, 16). Together, this complex has E3 ubiquitin ligase activity. We suspect that the role of the SB domain is to mediate coupling of EGFR with the Elongin-Cullin-Roc E3 ubiquitin ligase complex, resulting in enhanced EGFR degradation.
45. cetuximab (antibody) down-regulates the activity of EGFR by binding.
  Evidence (PMID 16336752; Homo sapiens, colorectal cancer cell): Cetuximab binds to domain III of EGFR and hinders ligand binding. It is now approved by the US Food and Drug Administration for metastatic colorectal cancer treatment.
46. panitumumab (antibody) down-regulates the activity of EGFR by binding.
  Evidence (PMID 11255078; Homo sapiens, carcinoma cell): ABX-EGF binds EGFr with high affinity (5x10(-11) M), blocks the binding of both EGF and transforming growth factor-alpha (TGF-alpha) to various EGFr-expressing human carcinoma cell lines, and inhibits EGF-dependent tumor cell activation, including EGFr tyrosine phosphorylation, increased extracellular acidification rate, and cell proliferation. Being a fully human antibody, ABX-EGF is anticipated to exhibit a long serum half-life and minimal immunogenicity with repeated administration, even in immunocompetent patients. These results demonstrate the potent anti-tumor activity of ABX-EGF and its therapeutic potential for the treatment of multiple human solid tumors that overexpress EGFr.
47. 873837-23-1 (chemical) down-regulates EGFR by chemical inhibition.
  Evidence (Other; Homo sapiens; Selleck)
48. 9-(1-Methyl-4-pyrazolyl)-1-[1-(1-oxoprop-2-enyl)-2,3-dihydroindol-6-yl]-2-benzo[h][1,6]naphthyridinone (chemical) down-regulates the activity of EGFR by chemical inhibition.
  Evidence (PMID 24556163; in vitro): This analysis revealed that QL47 also potently inhibits BMX with an IC50 of 6.7 nM but impressively displays more than 100-fold selectivity against EGFR, HER2, JAK3, BLK, TEC, and ITK that possess an equivalently placed cysteine
49. AV412 (chemical) down-regulates EGFR by chemical inhibition.
  Evidence (Other; Homo sapiens; Selleck)
50. BMS-599626 (chemical) down-regulates EGFR by chemical inhibition.
  Evidence (PMID 17062696; Homo sapiens; AC480 significantly enhanced the radiosensitivity of HN-5 cells, expressing both EGFR and Her2.): The studies described here are intended to characterize the ability of bms-599626, a small-molecule inhibitor of the human epidermal growth factor receptor (her) kinase family, to modulate signaling and growth of tumor cells that depend on her1 and/or her2.
51. CUDC-101 (chemical) down-regulates the activity of EGFR by chemical inhibition.
  Evidence (PMID 20143778; in vitro): By incorporating histone deacetylase (HDAC) inhibitory functionality into the pharmacophore of the epidermal growth factor receptor (EGFR) and human epidermal growth factor receptor 2 (HER2) inhibitors, we synthesized a novel series of compounds with potent, multiacting HDAC, EGFR, and HER2 inhibition and identified 7-(4-(3-ethynylphenylamino)-7-methoxyquinazolin-6-yloxy)-N-hydroxyheptanamide 8 (CUDC-101) as a drug candidate, which is now in clinical development. 8 displays potent in vitro inhibitory activity against HDAC, EGFR, and HER2 with an IC(50) of 4.4, 2.4, and 15.7 nM, respectively.
52. CUDC-101 (chemical) down-regulates EGFR by chemical inhibition.
  Evidence (Other; Homo sapiens; Selleck)
53. N-[4-[3-chloro-4-[(3-fluorophenyl)methoxy]anilino]-6-quinazolinyl]-2-propenamide (chemical) down-regulates EGFR by chemical inhibition.
  Evidence (Other; Homo sapiens; Selleck)
54. OSI-420 (chemical) down-regulates EGFR by chemical inhibition.
  Evidence (Other; Homo sapiens; Selleck)
55. PD-153035 hydrochloride (chemical) down-regulates EGFR by chemical inhibition.
  Evidence (Other; Homo sapiens; Selleck)
56. VARLITINIB (chemical) down-regulates EGFR by chemical inhibition.
  Evidence (Other; Homo sapiens; Selleck)
57. WZ4002 (chemical) down-regulates EGFR by chemical inhibition.
  Evidence (Other; Homo sapiens; Selleck)
58. XL-647 (chemical) down-regulates EGFR by chemical inhibition.
  Evidence (Other; Homo sapiens; Selleck)
  Evidence (PMID 22722787; Homo sapiens; XL647 administered on an intermittent or daily-dosing schedule demonstrated antitumor activity in patients with EGFR-activating mutations.): Xl647 is an oral small-molecule inhibitor of multiple receptor tyrosine kinases, including endothelial growth factor receptor (egfr), vascular endothelial growth factor receptor 2, her2 and ephrin type-b receptor 4 (ephb4).
59. afatinib (chemical) down-regulates EGFR by chemical inhibition.
  Evidence (PMID 22452896; Homo sapiens, lung cancer cell; Like lapatinib and neratinib, afatinib is a next generation tyrosine kinase inhibitor (TKI) that irreversibly inhibits human epidermal growth factor receptor 2 (Her2) and epidermal growth factor receptor (EGFR) kinases.): Afatinib, an irreversible erbb-family blocker, has shown preclinical activity when tested in egfr mutant models with mutations that confer resistance to egfr tyrosine-kinase inhibitors.
  Evidence (Other; Homo sapiens; Selleck)
60. afatinib (chemical) down-regulates the activity of EGFR by chemical inhibition.
  Evidence (PMID 22037378; in vitro): Our data set represents the most detailed comprehensive assessment of the reactivity of known and clinical kinase inhibitors across the kinome published to date.   The data also show that for at least 15 of the 27 kinases that are the primary, intended targets for the compounds tested and that are represented in the assay panel, selective inhibitors, as assessed by both absolute selectivity across the kinome and selectivity relative to the primary target, are among the 72 tested here.
61. canertinib (chemical) down-regulates EGFR by chemical inhibition.
  Evidence (PMID 10753475; Homo sapiens, A-431 cell, CACO-2 cell; Canertinib is an irreversible tyrosine-kinase inhibitor with activity against EGFR (IC50 0.8 nM), HER-2 (IC50 19 nM) and ErbB-4 (IC50 7 nM).): Quinazoline analogues with 7-alkoxyamine solubilizing s were potent irreversible inhibitors of the isolated egfr enzyme, with ic(50[app]) values from 2 to 4 nm, and potently inhibited both egfr and erbb2 autophosphorylation in cells.
  Evidence (Other; Homo sapiens; Selleck)